Pre-NOTCH Processing in the Endoplasmic Reticulum

Organism: Homo sapiens
Source: Reactome R-HSA-1912399

In the endoplasmic reticulum, glycosyl transferases modify NOTCH precursors by glycosylating conserved serine and threonine residues in EGF repeats of NOTCH.
O-fucosyl transferase POFUT1 fucosylates NOTCH serine and threonine residues that conform to the consensus sequence C2-X(4-5)-S/T-C3, where C2 and C3 are the second and third cysteine residue within the EGF repeat, and X(4-5) is four to five amino acid residues of any type (Yao et al. 2011, Stahl et al. 2008, Wang et al. 2001, Shao et al. 2003).
O-glucosyl transferase POGLUT1, mammalian homolog of the Drosophila enzyme Rumi, adds a glucosyl group to conserved serine residues within the EGF repeats of NOTCH. The consensus sequence for POGLUT1-mediated glucosylation is C1-X-S-X-P-C2, where C1 and C2 are the first and second cysteine residue in the EGF repeat, respectively, while X represents any amino acid (Acar et al. 2008, Fernandez-Valdivia et al. 2011). Both fucosylation and glucosylation of NOTCH receptor precursors are essential for functionality.
Evidence (PubMed): 18347015, 11524432, 21490058, 21464368, 18243100, 12486116

Parent pathway: Pre-NOTCH Expression and Processing

Steps in order:

1. Fucosylation of Pre-NOTCH by POFUT1
Equation: 70 GDP-Fuc [endoplasmic reticulum lumen] + Pre-NOTCH [endoplasmic reticulum membrane] → 70 GDP [endoplasmic reticulum lumen] + Fuc-Pre-NOTCH [endoplasmic reticulum membrane]
Catalysed by: POFUT1 [endoplasmic reticulum membrane], peptide-O-fucosyltransferase activity (EC 2.4.1.221)
In the endoplasmic reticulum, NOTCH receptor precursors are fucosylated on conserved serine and threonine residues in their EGF repeats. The consensus fucosylation site sequence is C2-X(4-5)-S/T-C3, where C2 and C3 are the second and third cysteine residue within the EGF repeat, and X(4-5) is four to five amino acid residues of any type. Only those fucosylation sites that are conserved between human, mouse and rat NOTCH isoforms are annotated. Two additional potential fucosylation sites exist in human NOTCH1, on threonine 194 and threonine 1321, but since they are not conserved between all three species, they are not shown. Fucosylation is performed by the endoplasmic reticulum resident O-fucosyl transferase (POFUT1). Fucosylation by POFUT1 is considered to be essential for NOTCH folding/processing and production of a fully functional receptor. In addition to Notch fucosylation, Drosophila Pofut1 (o-fut1) acts as a Notch chaperone, playing an important role in Notch trafficking (Okajima et al. 2005). The chaperone role of POFUT1 may not be conserved in mammals (Stahl et al. 2008).
Where:
  GDP-Fuc = GDP-beta-L-fucose(2-)
  Pre-NOTCH = any of NOTCH1, NOTCH2, NOTCH3, NOTCH4
  Fuc-Pre-NOTCH = any of Fuc-Pre-NOTCH1, Fuc-Pre-NOTCH2, Fuc-Pre-NOTCH3, Fuc-Pre-NOTCH4
  Fuc-Pre-NOTCH1: with O-fucosyl-L-threonine at 73, O-fucosyl-L-threonine at 116, O-fucosyl-L-threonine at 232, O-fucosyl-L-threonine at 311, O-fucosyl-L-threonine at 349, O-fucosyl-L-threonine at 466, O-fucosyl-L-threonine at 617, O-fucosyl-L-threonine at 692, O-fucosyl-L-threonine at 767, O-fucosyl-L-threonine at 805, O-fucosyl-L-serine at 883, O-fucosyl-L-serine at 921, O-fucosyl-L-threonine at 997, O-fucosyl-L-threonine at 1035, O-fucosyl-L-threonine at 1159, O-fucosyl-L-threonine at 1197, O-fucosyl-L-threonine at 1243, O-fucosyl-L-threonine at 1362, O-fucosyl-L-threonine at 1402
  Fuc-Pre-NOTCH2: with O-fucosyl-L-threonine at 78, O-fucosyl-L-threonine at 120, O-fucosyl-L-threonine at 158, O-fucosyl-L-threonine at 197, O-fucosyl-L-threonine at 235, O-fucosyl-L-threonine at 314, O-fucosyl-L-threonine at 352, O-fucosyl-L-threonine at 470, O-fucosyl-L-threonine at 696, O-fucosyl-L-threonine at 771, O-fucosyl-L-threonine at 809, O-fucosyl-L-serine at 925, O-fucosyl-L-threonine at 963, O-fucosyl-L-threonine at 1001, O-fucosyl-L-threonine at 1039, O-fucosyl-L-threonine at 1077, O-fucosyl-L-threonine at 1163, O-fucosyl-L-threonine at 1201, O-fucosyl-L-threonine at 1318
  Fuc-Pre-NOTCH3: with O-fucosyl-L-threonine at 173, O-fucosyl-L-threonine at 211, O-fucosyl-L-threonine at 250, O-fucosyl-L-threonine at 290, O-fucosyl-L-threonine at 328, O-fucosyl-L-threonine at 445, O-fucosyl-L-serine at 671, O-fucosyl-L-threonine at 748, O-fucosyl-L-serine at 863, O-fucosyl-L-threonine at 938, O-fucosyl-L-threonine at 1098, O-fucosyl-L-serine at 1136, O-fucosyl-L-threonine at 1181, O-fucosyl-L-serine at 1349
  Fuc-Pre-NOTCH4: with O-fucosyl-L-threonine at 40, O-fucosyl-L-serine at 79, O-fucosyl-L-serine at 210, O-fucosyl-L-threonine at 248, O-fucosyl-L-threonine at 290, O-fucosyl-L-threonine at 331, O-fucosyl-L-threonine at 369, O-fucosyl-L-serine at 451, O-fucosyl-L-threonine at 489, O-fucosyl-L-serine at 603, O-fucosyl-L-threonine at 705, O-fucosyl-L-serine at 743, O-fucosyl-L-threonine at 781, O-fucosyl-L-threonine at 820, O-fucosyl-L-threonine at 944, O-fucosyl-L-threonine at 982, O-fucosyl-L-threonine at 1060, O-fucosyl-L-serine at 1145
Evidence (PubMed): 18347015, 11524432, 15692013, 21464368, 12486116
Follows, from another pathway: NOTCH1 mRNA translation controlled by miRNAs (in Pre-NOTCH Transcription and Translation); NOTCH2 mRNA translation controlled by miRNAs (in Pre-NOTCH Transcription and Translation); NOTCH3 mRNA translation controlled by miRNAs (in Pre-NOTCH Transcription and Translation); NOTCH4 mRNA translation controlled by miRNAs (in Pre-NOTCH Transcription and Translation)
Next: step 2

2. Glucosylation of Pre-NOTCH by POGLUT1
Equation: Fuc-Pre-NOTCH [endoplasmic reticulum membrane] + 53 UDP-Glc [endoplasmic reticulum lumen] → Glucosylated and fucosylated pre-NOTCH [endoplasmic reticulum membrane] + 53 UDP [endoplasmic reticulum lumen]
Catalysed by: POGLUT1 [endoplasmic reticulum lumen], UDP-glucosyltransferase activity
In addition to fucosylation of NOTCH receptor precursors, glucosylation represents another crucial NOTCH processing reaction, required for full receptor function. Endoplasmic reticulum O-glucosyl transferase, POGLUT1, adds a glucosyl group to conserved serine residues within the EGF repeats of NOTCH. The consensus sequence of POGLUT1 glucosylation sites is C1-X-S-X-P-C2, where C1 and C2 are the first and second cysteine residue in the EGF repeat, respectively, while X represents any amino acid. Only those glucosylation sites that are conserved between human, mouse and rat isoforms are shown. In human NOTCH1, the consensus glucosylation site on serine at position 951 was not annotated since it is not conserved in rat NOTCH1. In human NOTCH4, glucosylation at serine 398 was not annotated because this site is not conserved in rat, and glucosylation at serine 936 was not annotated because this site is not conserved in mouse. Glucosylation of NOTCH4 serine 773 was not annotated because a proline at position 775 is not conserved in either mouse or rat.
Where:
  UDP-Glc = UDP-alpha-D-glucose(2-)
  Glucosylated and fucosylated pre-NOTCH = any of Glc,Fuc-Pre-NOTCH1 {O-fucosyl-L-threonine at 73, O-fucosyl-L-threonine at 116, O-fucosyl-L-threonine at 194, O-fucosyl-L-threonine at 232, O-fucosyl-L-threonine at 311, O-fucosyl-L-threonine at 349, O-fucosyl-L-threonine at 466, O-fucosyl-L-threonine at 617, O-fucosyl-L-threonine at 692, O-fucosyl-L-threonine at 767, O-fucosyl-L-threonine at 805, O-fucosyl-L-serine at 883, O-fucosyl-L-serine at 921, O-fucosyl-L-threonine at 997, O-fucosyl-L-threonine at 1035, O-fucosyl-L-threonine at 1159, O-fucosyl-L-threonine at 1197, O-fucosyl-L-threonine at 1243, O-fucosyl-L-threonine at 1321, O-fucosyl-L-threonine at 1362, O-fucosyl-L-threonine at 1402, O-glucosyl-L-serine at 146, O-glucosyl-L-serine at 378, O-glucosyl-L-serine at 458, O-glucosyl-L-serine at 496, O-glucosyl-L-serine at 534, O-glucosyl-L-serine at 609, O-glucosyl-L-serine at 647, O-glucosyl-L-serine at 722, O-glucosyl-L-serine at 759, O-glucosyl-L-serine at 797, O-glucosyl-L-serine at 1027, O-glucosyl-L-serine at 1065, O-glucosyl-L-serine at 1189, O-glucosyl-L-serine at 1273}, Glc,Fuc-Pre-NOTCH2, Glc,Fuc-Pre-NOTCH3, Glc,Fuc-Pre-NOTCH4
  Glc,Fuc-Pre-NOTCH2: with O-fucosyl-L-threonine at 78, O-fucosyl-L-threonine at 120, O-fucosyl-L-threonine at 158, O-fucosyl-L-threonine at 197, O-fucosyl-L-threonine at 235, O-fucosyl-L-threonine at 314, O-fucosyl-L-threonine at 352, O-fucosyl-L-threonine at 470, O-fucosyl-L-threonine at 696, O-fucosyl-L-threonine at 771, O-fucosyl-L-threonine at 809, O-fucosyl-L-serine at 925, O-fucosyl-L-threonine at 963, O-fucosyl-L-threonine at 1001, O-fucosyl-L-threonine at 1039, O-fucosyl-L-threonine at 1077, O-fucosyl-L-threonine at 1163, O-fucosyl-L-threonine at 1201, O-fucosyl-L-threonine at 1318, O-glucosyl-L-serine at 150, O-glucosyl-L-serine at 381, O-glucosyl-L-serine at 462, O-glucosyl-L-serine at 500, O-glucosyl-L-serine at 538, O-glucosyl-L-serine at 613, O-glucosyl-L-serine at 651, O-glucosyl-L-serine at 688, O-glucosyl-L-serine at 726, O-glucosyl-L-serine at 763, O-glucosyl-L-serine at 801, O-glucosyl-L-serine at 879, O-glucosyl-L-serine at 955, O-glucosyl-L-serine at 1031, O-glucosyl-L-serine at 1155, O-glucosyl-L-serine at 1270
  Glc,Fuc-Pre-NOTCH3: with O-fucosyl-L-threonine at 173, O-fucosyl-L-threonine at 211, O-fucosyl-L-threonine at 250, O-fucosyl-L-threonine at 290, O-fucosyl-L-threonine at 328, O-fucosyl-L-threonine at 445, O-fucosyl-L-serine at 671, O-fucosyl-L-threonine at 748, O-fucosyl-L-serine at 863, O-fucosyl-L-threonine at 938, O-fucosyl-L-threonine at 1098, O-fucosyl-L-serine at 1136, O-fucosyl-L-threonine at 1181, O-fucosyl-L-serine at 1349, O-glucosyl-L-serine at 84, O-glucosyl-L-serine at 125, O-glucosyl-L-serine at 357, O-glucosyl-L-serine at 437, O-glucosyl-L-serine at 475, O-glucosyl-L-serine at 513, O-glucosyl-L-serine at 588, O-glucosyl-L-serine at 626, O-glucosyl-L-serine at 663, O-glucosyl-L-serine at 740, O-glucosyl-L-serine at 893, O-glucosyl-L-serine at 968, O-glucosyl-L-serine at 1128, O-glucosyl-L-serine at 1252
  Glc,Fuc-Pre-NOTCH4: with O-fucosyl-L-threonine at 40, O-fucosyl-L-serine at 79, O-fucosyl-L-serine at 210, O-fucosyl-L-threonine at 248, O-fucosyl-L-threonine at 290, O-fucosyl-L-threonine at 331, O-fucosyl-L-threonine at 369, O-fucosyl-L-serine at 451, O-fucosyl-L-threonine at 489, O-fucosyl-L-serine at 603, O-fucosyl-L-threonine at 705, O-fucosyl-L-serine at 743, O-fucosyl-L-threonine at 781, O-fucosyl-L-threonine at 820, O-fucosyl-L-threonine at 944, O-fucosyl-L-threonine at 982, O-fucosyl-L-threonine at 1060, O-fucosyl-L-serine at 1145, O-glucosyl-L-serine at 481, O-glucosyl-L-serine at 519, O-glucosyl-L-serine at 557, O-glucosyl-L-serine at 595, O-glucosyl-L-serine at 697, O-glucosyl-L-serine at 735, O-glucosyl-L-serine at 974, O-glucosyl-L-serine at 1052
Evidence (PubMed): 21490058, 18243100
Leads on, in another pathway, to: Transport of NOTCH precursor to Golgi (in Pre-NOTCH Processing in Golgi)

Members (6): NOTCH1, NOTCH2, NOTCH3, NOTCH4, POFUT1, POGLUT1